One subsystem of iAM_Pb448, a genome-scale metabolic model of Plasmodium berghei: 1 reaction and 2 genes.
The model file names no subsystems; reactions are grouped by the subsystem or pathway that their identifiers have in BiGG, VMH, KEGG or MetaCyc, so a group may be only a fragment of its pathway.

1. Triosephosphate isomerase, EC 5.3.1.1
   Dihydroxyacetone phosphate ⇌ Glyceraldehyde 3-phosphate  (chloroplast)
   Genes: PBANKA_130380 or PBANKA_080650

Genes: PBANKA_130380, PBANKA_080650

Subsystem: Glycolysis / Gluconeogenesis;Carbon fixation